EC 6.3.2.59: 3-methyl-D-ornithine--L-lysine ligase

Other names: 3-methylornithine--L-lysine ligase; N(6)-[(2R,3R)-3-methylornithyl]-L-lysine synthase
Class: Ligases (EC 6.-.-.-) > Forming carbon-nitrogen bonds (EC 6.3.-.-) > Acid--amino-acid ligases (peptide synthases) (EC 6.3.2.-)
Reaction catalysed:
- (3R)-3-methyl-D-ornithine + L-lysine + ATP = (3R)-3-methyl-D-ornithyl-N(6)-L-lysine + ADP + phosphate + H(+)
Rhea reactions: (3R)-3-methyl-D-ornithine + L-lysine + ATP = (3R)-3-methyl-D-ornithyl-N(6)-L-lysine + ADP + phosphate + H(+) (RHEA:32763)
Comments:
- The enzyme participates in the biosynthesis of L-pyrrolysine, a naturally occurring, genetically coded amino acid found in some methanogenic archaea and a few bacterial species.
- L-pyrrolysine is present in several methyltransferases that are involved in methyl transfer from methylated amine compounds to coenzyme M.
Cofactors recorded on its proteins: Mg(2+) (3)
Pathways recorded on its proteins:
- Amino-acid biosynthesis; L-pyrrolysine biosynthesis (3)

Swiss-Prot proteins (3 in 3 organisms):
- Methanosarcina acetivorans (strain ATCC 35395 / DSM 2834 / JCM 12185 / C2A): pylC (Q8TUC0)
- Methanosarcina barkeri (strain Fusaro / DSM 804): pylC (Q46E79)
- Methanosarcina mazei (strain ATCC BAA-159 / DSM 3647 / Goe1 / Go1 / JCM 11833 / OCM 88) (Methanosarcina frisia): pylC (Q8PWY3)
